Organism: Pseudomonas aeruginosa PAO1
Location: Outer Membrane
General function: transport, siderophore transport, cell surface receptor signaling pathway
Specific function: receptor activity, transporter activity, iron ion binding, siderophore transmembrane transporter activity, signaling receptor activity

## Gene Ontology
Component: membrane; outer membrane
Function: receptor activity; transporter activity; iron ion binding; siderophore transmembrane transporter activity; signaling receptor activity
Process: transport; siderophore transport; cell surface receptor signaling pathway

Protein: probable TonB-dependent receptor (PA0151)